Pathway figure: Roles of the PtdIns(3,4,5)P3/Akt pathway on insulin signaling in liver fat and muscle tissue with representative substrates indicated
Paper: Phosphoinositides: Key modulators of energy metabolism. Dave Bridges, et al. Biochim Biophys Acta. ;1851(6):857-866. PMC4975561, F1
Possible Homo sapiens genes, matched automatically to the figure's text: PTEN, TSC2, INSIG1
